Causal activity model. Organism: Danio rerio.

1. activity of gcna [mutant phenotype: PMID 31839537]
   is causally upstream of or within mitotic nuclear division [mutant phenotype: PMID 31839537]
2. activity of gcna [mutant phenotype: PMID 31839537]
   is causally upstream of or within regulation of chromosome segregation [mutant phenotype: PMID 31839537]
Other statements:
- gcna
- mitotic nuclear division
- molecular_function
- regulation of chromosome segregation

Gene products: gcna

Model: Mitotic nuclear division enabled by gcna Drer